2-oxooctanedioic acid (cpd15808) in ModelSEED biochemistry

formula C8H10O5, charge -2, mass 186.0

BiGG 2ood

Formed in:
- NAD + (-)threo-iso(homo)3citrate <=> NADH + CO2 + 2-oxooctanedioic acid (rxn10611)
Consumed in:
- H2O + Acetyl-CoA + 2-oxooctanedioic acid <=> Glycerate + Pimeloyl-CoA (rxn10436)
- H+ + 2-oxooctanedioic acid <=> CO2 + 7-oxoheptanoic acid (rxn10437)